RHEA:48164: epoxypheophorbide a + H2O = red chlorophyll catabolite + H(+)

Left side:
- epoxypheophorbide a [epoxypheophorbide a(1−)]: CHEBI:88233; formula C35H35N4O6, charge -1; SMILES C=CC1=C(C)/C2=C/C3=[NH+]/C(=C4\c5[nH]c(c(C)c5C(=O)[C-]4C(=O)OC)/C=C4\N=C(C(C)=C4CC)C4OC14N2)[C@@H](CCC(=O)[O-])[C@@H]3C
- H2O [water]: CHEBI:15377; formula H2O, charge 0; SMILES O
Right side:
- red chlorophyll catabolite [red chlorophyll catabolite(2−)]: CHEBI:58716; formula C35H36N4O7, charge -2; SMILES C=CC1=C(C)/C(=C/C2=N/C(=C3\c4[nH]c(Cc5[nH]c(C=O)c(C)c5CC)c(C)c4C(=O)[C-]3C(=O)OC)[C@@H](CCC(=O)[O-])[C@@H]2C)NC1=O
- H(+) [hydron]: CHEBI:15378; formula H, charge 1; SMILES [H+]
Reaction SMILES (left to right): C=CC1=C(C)/C2=C/C3=[NH+]/C(=C4\C5=C(C(=O)[C-]4C(=O)OC)/C(C)=C(/C=C4\N=C(C(C)=C4CC)C4OC14N2)N5)[C@@H](CCC(=O)[O-])[C@@H]3C.[H]O[H]>>[H]C(=O)C1=C(C)C(CC)=C(CC2=C(C)C3=C(N2)/C(=C2\N=C(/C=C4\NC(=O)C(C=C)=C4C)[C@@H](C)[C@@H]2CCC(=O)[O-])[C-](C(=O)OC)C3=O)N1.[H+]
Status: approved, chemically balanced.
Cross-references: MetaCyc RXN-17253; KEGG R11228
Comment: This reaction can occur spontaneously. RHEA:48164 part of RHEA:48140

Literature: PMID:16669755, PMID:12223835, PMID:9624113, PMID:17237353, PMID:16844830, PMID:14657372
